A drug

Properties
  Formula: C14H18N3O10. Zn. 3Na
  Exact mass: 520.9977
  Mol weight: 522.66

Efficacy
  Antidote (plutonium, americium, curium), Chelating agent

Name of this drug: Pentetate zinc trisodium (JAN)
KEGG drug D09762

Classification
  Therapeutic category of drugs in Japan > 3  Agents affecting metabolism > 39  Other agents affecting metabolism > 392  Antidotes > 3929  Others
  New drug approvals in the USA [br08319.html] > New molecular entities and new therapeutic biological products
  New drug approvals in Japan [br08318.html] > Drugs with new active ingredients
  New drug approvals in the USA, Europe and Japan [br08328.html] > Approval dates by FDA, EMA and PMDA

Comment
  Treatment of individuals with known or suspected internal contamination with plutonium, americium, or curium to increase the rates of elimination
  Therapeutic category: 3929
  Product: D09762<JP>

Cross-references
  CAS: 11082-38-5 125833-02-5
  PubChem: 124490502
  LigandBox: D09762
